# lysophospholipid acyltransferase 7
KEGG ortholog K13516
Symbol: MBOAT7
EC: 2.3.1.-

## Reactions catalysed
  Acyl-CoA + 1-Acylglycerophosphoinositol <=> CoA + 1-Phosphatidyl-D-myo-inositol (R09034)

## Pathways
  Glycerophospholipid metabolism (map00564)

## Diseases
  Autosomal recessive intellectual developmental disorder (H00768)

## Functional classification
  KEGG Orthology (KO) > Brite Hierarchies > Protein families: metabolism > Lipid biosynthesis proteins
  Lipid biosynthesis proteins > Phospholipid acyltransferase > LPAAT/LPLAT

## Genes in model organisms
  Homo sapiens (human): MBOAT7
  Mus musculus (house mouse): Mboat7
  Drosophila melanogaster (fruit fly): frj
  Caenorhabditis elegans (nematode): mboa-7
  Rattus norvegicus (rat): Mboat7
  Danio rerio (zebrafish): mboat7

## Cross-references
  TC: 2.A.50.2.5

## References
  Gijon MA et al. Lysophospholipid acyltransferases and arachidonate recycling in human neutrophils. J Biol Chem 283:30235-45 (2008) doi:10.1074/jbc.M806194200
